RPL9P7
Organism: Homo sapiens
Identifier: P32969
Protein name: Large ribosomal subunit protein uL6

Regulation collected from pathway and interaction resources:
MAP3K14 (Mitogen-activated protein kinase kinase kinase 14) acts on RPL9P7 [PhosphoPoint, SPIKE; PMID 17145710]
FOXP3 (Forkhead box protein P3) regulates transcription of RPL9P7 [HTRIdb; PMID 20554955]
MYC (Myc proto-oncogene protein) induces transcription of RPL9P7 [ENCODE-proximal, RegNetwork, TFactS, TRED, DoRothEA confidence D; PMID 11085504]
Binding partners, no direction known: CCDC184 [HuRI, IntAct; PMID 25416956, 32296183]; CEP76 [HINT, HuRI, IntAct; PMID 33961781, 25416956, 32296183]; DHPS [HINT, HPRD, HuRI, IntAct, SPIKE; PMID 33961781, 16189514, 25416956, 32296183]; HMBOX1 [HuRI, IntAct; PMID 25416956, 32296183]; MOCS2 [HPRD, SPIKE; PMID 16169070]; MOCS2 [HPRD, SPIKE; PMID 16169070]; PNMA2 [HuRI, IntAct; PMID 25416956, 32296183]; RPS3 [HPRD, SPIKE; PMID 16169070]; TIFA [HuRI, IntAct; PMID 25416956, 32296183]; UBALD1 [HPRD, SPIKE; PMID 16169070, 17145710]; VCP [HuRI, IntAct; PMID 25416956, 32296183]; ZBTB8A [HuRI, IntAct; PMID 25416956, 32296183]

Intercellular roles and location: intracellular